# Targets of MXR2

Organism: Saccharomyces cerevisiae S288C
Source: Saccharomyces Genome Database

Activated targets (1):
- FES1 (YBR101C), Hsp70 nucleotide exchange factor FES1: Western blot, cellular response to oxidative stress

Regulator gene: YCL033C, peptide-methionine (R)-S-oxide reductase
